MNXR201800: reaction in the MetaNetX namespace

Reaction: ADP [side 1] + CoA [side 2] = ADP [side 2] + CoA [side 1]
Mass and charge balanced. Transport between compartments.
Compounds:
- ADP (MNXM40333; chebi:456216), C10H12N5O10P2, charge -3, SMILES NC1=NC=NC2=C1N=CN2[C@@H]1O[C@H](COP(=O)([O-])OP(=O)([O-])[O-])[C@@H](O)[C@H]1O
- CoA (MNXM727276; chebi:57287), C21H32N7O16P3S, charge -4, SMILES CC(C)(COP(=O)([O-])OP(=O)([O-])OC[C@H]1O[C@@H](N2C=NC3=C2N=CN=C3N)[C@H](O)[C@@H]1OP(=O)([O-])[O-])[C@@H](O)C(=O)NCCC(=O)NCCS

The same reaction in each source database:
- Rhea 72839: ADP(out) + CoA(in) = ADP(in) + CoA(out)
